Causal activity model. Organism: Homo sapiens.

1. IgG binding, enabled by complement component C1q complex (made of C1QA, C1QB, C1QC) [PMID 29449492]
   occurs in: symbiont cell surface [PMID 34155115]
   part of: complement activation, classical pathway [PMID 29449492]
   directly positively regulates (+) step 2 (C1R serine-type endopeptidase activity) [PMID 29449492]
2. serine-type endopeptidase activity, enabled by C1R [PMID 11673533]
   input: C1R [PMID 11673533]
   occurs in: symbiont cell surface [PMID 34155115]
   part of: zymogen activation (part of complement activation, classical pathway) [PMID 11673533]
   directly positively regulates (+) step 3 (C1R serine-type endopeptidase activity) [PMID 11673533]
3. serine-type endopeptidase activity, enabled by C1R [PMID 11673533]
   input: C1S [PMID 11673533]
   occurs in: symbiont cell surface [PMID 34155115]
   part of: zymogen activation (part of complement activation, classical pathway) [PMID 11673533]
   directly positively regulates (+) step 6 (C1S serine-type endopeptidase activity) [PMID 11673533]; step 4 (C1S serine-type endopeptidase activity) [PMID 11673533]
4. serine-type endopeptidase activity, enabled by C1S [PMID 16169853]
   input: C4A [PMID 16169853]
   occurs in: symbiont cell surface [PMID 34155115]
   part of: protein maturation (part of complement activation, classical pathway) [PMID 16169853]
   directly positively regulates (+) step 5 (C4A antigen binding) [PMID 16169853]
5. antigen binding, enabled by C4A [PMID 8538770]
   occurs in: symbiont cell surface [PMID 8538770]
   part of: opsonization (part of complement activation, classical pathway) [PMID 8538770]
   directly positively regulates (+) step 7 (C2 serine-type endopeptidase activity) [PMID 8538770]; step 10 (C2 serine-type endopeptidase activity) [PMID 8538770]
6. serine-type endopeptidase activity, enabled by C1S [PMID 16169853]
   input: C2 [PMID 16169853]
   occurs in: symbiont cell surface [PMID 34155115]
   part of: zymogen activation (part of complement activation, classical pathway) [PMID 16169853]
   directly positively regulates (+) step 7 (C2 serine-type endopeptidase activity) [PMID 16169853]
7. serine-type endopeptidase activity, enabled by C2 [PMID 17027507, PMID 6906228]
   input: C3 [PMID 17027507, PMID 6906228]
   occurs in: symbiont cell surface [PMID 6602833]
   part of: protein maturation (part of complement activation, classical pathway) [PMID 6906228]
   directly positively regulates (+) step 9 (C3 antigen binding) [PMID 17027507, PMID 6906228]; step 8 (C3 chemokine activity) [PMID 17027507, PMID 6906228]
8. chemokine activity, enabled by C3 [PMID 5778786]
   input: C3AR1 [PMID 37852260]
   occurs in: extracellular region [PMID 37852260]
   part of: leukocyte chemotaxis (part of complement activation) [PMID 342601]
9. antigen binding, enabled by C3 [PMID 3897448]
   occurs in: symbiont cell surface [PMID 3897448]
   part of: opsonization (part of complement activation, classical pathway) [PMID 3897448]
   directly positively regulates (+) step 10 (C2 serine-type endopeptidase activity) [PMID 3897448]
10. serine-type endopeptidase activity, enabled by C2 [PMID 18204047]
   input: C5 [PMID 18204047]
   occurs in: symbiont cell surface [PMID 6602833]
   part of: protein maturation (part of activation of membrane attack complex (part of complement activation, classical pathway)) [PMID 18204047]
   directly positively regulates (+) step 12 (membrane attack complex wide pore channel activity) [PMID 18204047]; step 11 (C5 chemokine activity) [PMID 18204047]
11. chemokine activity, enabled by C5 [PMID 342601]
   input: C5AR1 [PMID 37852260]
   occurs in: extracellular region [PMID 37852260]
   part of: leukocyte chemotaxis (part of complement activation) [PMID 342601]
12. wide pore channel activity, enabled by membrane attack complex (made of C5, C6, C7, C8A, C8B, C8G, C9) [PMID 30552328]
   occurs in: other organism cell membrane [PMID 30552328]
   part of: killing of cells of another organism (part of complement activation) [PMID 30552328]

Gene products: C1QA, C1QB, C1QC, C1R, C1S, C2, C3, C3AR1, C4A, C5, C5AR1, C6, C7, C8A, C8B, C8G, C9

Model: The classical complement pathway (Human).